Pathway figure: STING in Non-Alcoholic Fatty Liver Diseases: Potential Therapeutic Targets in Inflammation-Carcinogenesis Pathway
Paper: The STING in Non-Alcoholic Fatty Liver Diseases: Potential Therapeutic Targets in Inflammation-Carcinogenesis Pathway. Juan Lv, et al. Pharmaceuticals (Basel). 2022 Oct;15(10):1241. PMC9611148, F2
Automatic matches of the figure's words to Homo sapiens gene names (unchecked): CGAS, EIF2A, IRF3

Caption: cGAS/STING signaling pathway in immunity [,,]. Exogenous and self-DNA from viruses, tumors and dead cells, bacteria, damaged mitochondria, and genomes are recognized by cGAS, then by synthesized cGAMP from ATP and GTP. The binding of cGAMP to STING induces STING transfer from the ER to the Golgi apparatus and for self-oligomerization, which promotes the activation and translocation of NF-κB and IRF3 into the nucleus and exerts a pro-inflammatory effect by the generation of cytokines and type-I IFNs. It also induces LC3 to activate the autophagic signaling pathway, leading to cellular senescence and organ fibrosis via the STING-PERK-eIF2α pathway.
